Comprehensive Analysis of lncRNA and miRNA Regulatory Network Reveals Potential Prognostic Non-coding RNA Involved in Breast Cancer Progression
Comprehensive Analysis of lncRNA and miRNA Regulatory Network Reveals Potential Prognostic Non-coding RNA Involved in Breast Cancer Progression. Sheng Gao, et al. Front Genet. 2021;12:621809. PMC8253500, F4

Biological function analysis of aberrantly expressed genes regulated by the miR-93/20b/106a/106b family in breast cancer. (A) Gene ontology terms analysis. (B) Pathways enrichment analysis. Squares represent miRNAs, balls represent mRNAs, and balls with a circle around represent lncRNAs. Red means upregulated genes, while green means downregulated genes. Arrows represent the GO terms, and triangles represent the pathway terms.

Text mining of the figure suggests these Homo sapiens genes: CAT, ZNF204P, PWARSN, ATP1A2, SLC2A4, LINC00908, MBNL1-AS1, TCF7L1, DNMBP, COL4A3, HYMAI, HAND2-AS1, BEND3P3
